Organism: Homo sapiens
Source: miRTarBase
Content: experimentally tested microRNA to target interactions; genes are those of the organism named

Weak evidence from HITS-CLIP, PMID 19536157 (6):
- ARHGEF37 (Rho guanine nucleotide exchange factor 37)
- CAVIN1 (caveolae associated protein 1)
- CLLU1-AS1 (CLLU1 antisense RNA 1)
- EDN2 (endothelin 2)
- EMCN (endomucin)
- FLVCR1 (FLVCR choline and heme transporter 1)

Weak evidence from HITS-CLIP, PMID 23824327 (9):
- H2AC12 (H2A clustered histone 12)
- HEYL (hes related family bHLH transcription factor with YRPW motif like)
- LINC00598 (long independently transcribed non-coding RNA 598)
- MMAB (metabolism of cobalamin associated B)
- POU2F1 (POU class 2 homeobox 1)
- SYNPO2L (synaptopodin 2 like)
- TRIB2 (tribbles pseudokinase 2)
- VHL (von Hippel-Lindau tumor suppressor)
- ZFP14 (ZFP14 zinc finger protein)

Weak evidence from PAR-CLIP, PMID 22012620 (1):
P2RX7

Weak evidence from PAR-CLIP, PMID 22291592 (3):
JMJD1C, MANBAL, ZNF416

Weak evidence from PAR-CLIP, PMID 23446348 (1):
- CTC1 (CST telomere replication complex component 1)

Weak evidence from PAR-CLIP, PMID 23592263 (1):
HES4

Weak evidence from PAR-CLIP, PMID 27292025 (1):
RNF126

microRNA: hsa-miR-6880-3p
